Regulon: YrdX2 regulon
Species: Xanthobacter autotrophicus Py2
Database: RegPrecise 3
Regulator family: GntR/MocR
Regulator locus tag: Xaut_0414
Regulog: YrdX2 - Rhizobiales
Regulator type: Transcription factor
Size: 5 genes in 3 operons
Method: comparative genomics reconstruction; positions are relative to the first gene's start codon

Regulated operons:
Operon COG1171 (IlvA)-Xaut_1505-COG251 (TdcF)
  Site: GTTCATACAGG-(7)-TTTGTATGCAT at -75 (score 7.9)
  COG1171 (IlvA) (Xaut_1506): Threonine dehydratase, Pyridoxal-5'-phosphate-dependent enzyme
  Xaut_1505: hypothetical protein
  COG251 (TdcF) (Xaut_1504): Endoribonuclease L-PSP
Operon Xaut_0414
  Site: TTGCGTACAAT-(7)-ATTGTATGGCT at -41 (score 8.3)
  Xaut_0414: putative transcriptional regulator, GntR family
Operon COG5349
  Site: ACGCATACAAT-(6)-ATTGTATGCGT at 4 (score 9)
  COG5349 (Xaut_0415): conserved hypothetical protein in cyt c oxidase gene clusters
